Candidate Homo sapiens genes, from OCR of the figure and alias matching: COMP, TF, PROZ

Caption: (A) Transcription factors serve as ON/OFF switches of target gene expression in a binary fashion. (B) PRC2 based gene regulation can modulate the expression of transcription activators and repressors that can subsequently modulate target genes in a feed-forward manner. (C) In conditional knockouts of PRC2 core components, simultaneous change in expression of numerous PRC2 target genes can serve as a “dimmer switch” of gene expression in GRN networks.
Paper: Polycomb Repressive Complex 2: A Dimmer Switch of Gene Regulation in Calvarial Bone Development. Timothy Nehila, et al. Curr Osteoporos Rep. ;18(4):378-387. PMC7467536, F2
Pathway figure: PRC2-mediated feed-forward control of transcription factors and signaling pathway components can serve as a “dimmer switch” of gene expression changes
